ERBB2-overexpression to RAS-ERK signaling pathway
KEGG network element N00022, Homo sapiens
Type: Variant

Definition
EGF -> (ERBB2*+EGFR) -> GRB2 -> SOS -> RAS -> RAF -> MEK -> ERK

Steps
Step 1: EGF activates (ERBB2*+EGFR).
Step 2: (ERBB2*+EGFR) activates GRB2.
Step 3: GRB2 activates SOS (SOS1, SOS2).
Step 4: SOS activates RAS (HRAS, KRAS, NRAS).
Step 5: RAS activates RAF (ARAF, BRAF, RAF1).
Step 6: RAF activates MEK (MAP2K1, MAP2K2).
Step 7: MEK activates ERK (MAPK1, MAPK3).

Variants
- 2064v1 (ERBB2*)  ERBB2 overexpression

Genes
- EGF; epidermal growth factor (GeneID 1950)
- ERBB2; erb-b2 receptor tyrosine kinase 2 (GeneID 2064)
- EGFR; epidermal growth factor receptor (GeneID 1956)
- GRB2; growth factor receptor bound protein 2 (GeneID 2885)
- SOS1; SOS Ras/Rac guanine nucleotide exchange factor 1 (GeneID 6654)
- SOS2; SOS Ras/Rho guanine nucleotide exchange factor 2 (GeneID 6655)
- HRAS; HRas proto-oncogene, GTPase (GeneID 3265)
- KRAS; KRAS proto-oncogene, GTPase (GeneID 3845)
- NRAS; NRAS proto-oncogene, GTPase (GeneID 4893)
- ARAF; A-Raf proto-oncogene, serine/threonine kinase (GeneID 369)
- BRAF; B-Raf proto-oncogene, serine/threonine kinase (GeneID 673)
- RAF1; Raf-1 proto-oncogene, serine/threonine kinase (GeneID 5894)
- MAP2K1; mitogen-activated protein kinase kinase 1 (GeneID 5604)
- MAP2K2; mitogen-activated protein kinase kinase 2 (GeneID 5605)
- MAPK1; mitogen-activated protein kinase 1 (GeneID 5594)
- MAPK3; mitogen-activated protein kinase 3 (GeneID 5595)

Network maps
- Bladder cancer (nt06265)
- Non-small cell lung cancer (nt06266)
- Breast cancer (nt06270)
- ERK signaling (cancer) (nt06210)

Pathways
- Bladder cancer (hsa05219)
- Breast cancer (hsa05224)
- Non-small cell lung cancer (hsa05223)

Diseases
- Bladder cancer (H00022)
- Breast cancer (H00031)
- Non-small cell lung cancer (H00014)

References
- Wolff EM et al. Mechanisms of Disease: genetic and epigenetic alterations that drive bladder cancer. Nat Clin Pract Urol 2:502-10 (2005) doi:10.1038/ncpuro0318
- Mitra AP et al. Molecular pathways in invasive bladder cancer: new insights into mechanisms, progression, and target identification. J Clin Oncol 24:5552-64 (2006) doi:10.1200/JCO.2006.08.2073
- Eroles P et al. Molecular biology in breast cancer: intrinsic subtypes and signaling pathways. Cancer Treat Rev 38:698-707 (2012) doi:10.1016/j.ctrv.2011.11.005
- Dittrich A et al. The HER2 Signaling Network in Breast Cancer--Like a Spider in its Web. J Mammary Gland Biol Neoplasia 19:253-70 (2014) doi:10.1007/s10911-014-9329-5
